Regulated entity: CCNA1
Type: protein
Organism: Homo sapiens
Identifier: P78396
Protein name: Cyclin-A1

Curated causal relations that act on it:
1. PML-RARalpha (fusion protein) up-regulates the activity of CCNA1.
  Evidence (PMID 11090075; Homo sapiens): We show that the ectopic expression of PML-RARα is sufficient to elevate levels of cyclin A1 in U937 myeloid leukemia cells and cyclin A1 is negatively regulated by the RARα pathway.
2. PML-RARalpha (fusion protein) increases the expression of CCNA1 by transcriptional regulation (indirect).
  Evidence (PMID 11090075; Homo sapiens): Overexpression of cyclin A1 observed in APL cells is caused by the expression of the aberrant fusion proteins, PML-RARα and PLZF-RARα. PML-RARα itself can lead to activation of the cyclin A1 promoter.Since both fusion proteins disrupt the normal RARα function, our results strongly suggested that the RARα pathway negatively regulates the expression of cyclin A1 and that this negative regulation is disrupted by the aberrant fusion proteins.
3. SMARCB1 (SWI/SNF-related matrix-associated actin-dependent regulator of chromatin subfamily B member 1) down-regulates CCNA1 (indirect).
  Evidence (PMID 12226744; Homo sapiens): We show that the ectopic expression of wild-type hsnf5/ini1, but not that of truncated versions, leads to a cell cycle arrest by inhibiting the entry into s phase of mrt cells. This g1 arrest is associated with down-regulation of a subset of e2f targets including cyclin a, e2f1 and cdc6.
4. RARA (Retinoic acid receptor alpha) represses the expression of CCNA1 by transcriptional regulation.
  Evidence (PMID 11090075; Homo sapiens, NB-4 cell): RARα is involved in the regulation of cyclin A1. Further studies using ligands selective for various retinoic acid receptors suggested that cyclin A1 expression is negatively regulated by activated RARα.